Ctsf (MGI:MGI:1861434)
GO-CAM causal activity model. Organism: Mus musculus.

Annotated activities:
- Ctsf has cysteine-type peptidase activity [sequence similarity: PMID 10876093]